Ccnd2: innate immunity interactions
Curated in InnateDB. Organism: Mus musculus.

Sox2 physically associates with Ccnd2 gene (physical association; Ccnd2 DNA). chromatin immunoprecipitation assay, squamous epithelial cell, squamous cell carcinoma cell, PMID 24909994